Curated chemical-gene interactions, Comparative Toxicogenomics Database
Organism: Chlorocebus aethiops

The compound results in decreased expression of protein:
- SLC18A2, SLC6A3, TH (PMID 10958525)

Compound: Methamphetamine (MeSH D008694)
